# PLXNB2
Organism: Homo sapiens
Identifier: O15031
Protein name: Plexin-B2

Regulation collected from pathway and interaction resources:
1. SEMA4C (Semaphorin-4C) acts on PLXNB2 [CellChatDB, CellPhoneDB, CellTalkDB, Cellinker, EMBRACE, Fantom5, ICELLNET, Ramilowski2015, connectomeDB2020, iTALK, talklr; PMID 27533782, 21122816, 24043639, 26633812, 17554007, 29555978]
2. SEMA4A (Semaphorin-4A) acts on PLXNB2 [CellChatDB, CellTalkDB, Cellinker, ICELLNET, SPIKE, UniProt, connectomeDB2020; PMID 27533782, 29981480, 22442441, 26633812, 17318185]
3. SEMA4D (Semaphorin-4D) activates PLXNB2 [CellChatDB, CellPhoneDB, CellTalkDB, EMBRACE, Fantom5, HPMR, ICELLNET, Ramilowski2015, Wang, connectomeDB2020, iTALK; PMID 15330859, 27533782, 26633812, 11245885]
4. SEMA4G (Semaphorin-4G) acts on PLXNB2 [CellChatDB, CellPhoneDB, CellTalkDB, Cellinker, EMBRACE, Fantom5, Ramilowski2015, connectomeDB2020, iTALK, talklr; PMID 27533782, 21122816, 26633812]
5. ARHGEF12 (Rho guanine nucleotide exchange factor 12) acts on PLXNB2 [HPRD, KEGG, PDZBase; PMID 12183458, 12123608]
6. PTN (Pleiotrophin) acts on PLXNB2 [Cellinker, EMBRACE, Fantom5, HPRD, Ramilowski2015, SPIKE, connectomeDB2020, iTALK; PMID 16169070, 16713569]
7. ANG (Angiogenin) acts on PLXNB2 [ICELLNET, connectomeDB2020; PMID 29100074]
8. PLXNB1 (Plexin-B1) acts on PLXNB2 [Cellinker; PMID 24043639]
9. SEMA4B (Semaphorin-4B) acts on PLXNB2 [Cellinker; PMID 32589946]
10. Signalling regulators without a cited paper, each activates PLXNB2: SEMA4F [KEGG]
11. hsa-miR-138-5p targets the mRNA of PLXNB2 [miRTarBase; PMID 32188026]
12. Binding partners, no direction known: ARHGEF11 [HINT, HPRD, Lit-BM-17; PMID 12123608, 12183458]; RND1 [HINT, HPRD, KEGG; PMID 12730235, 29040270]

Intercellular roles and location: adhesion, cell adhesion, cell surface, cell surface ligand, extracellular, intracellular, plasma membrane, plasma membrane transmembrane, receptor, transmembrane, transmembrane predicted